Organism: Staphylococcus carnosus (strain TM300)

Sub-pathway: L-glutamate 5-semialdehyde from L-ornithine
Step 1 of 1: Ornithine aminotransferase, gene rocD (Sca_0565), UniProt B9DIU0, EC 2.6.1.13
  a 2-oxocarboxylate + L-ornithine = L-glutamate 5-semialdehyde + an L-alpha-amino acid [RHEA:13877]
  Cofactors: pyridoxal 5'-phosphate
  Location: Cytoplasm
  Function: Catalyzes the interconversion of ornithine to glutamate semialdehyde.
  Evidence for the pathway: by sequence model

Pathway: L-proline biosynthesis (amino-acid biosynthesis) in Staphylococcus carnosus (strain TM300).
